EPHA3 activation by EFNA5 in cell adhesion (Human)
GO-CAM causal activity model. Organism: Homo sapiens.
activation of RhoA is indirect (via GEF, GAP) that are probably recruited by CRK.
Gene products: CRK, EFNA5, EPHA3, RHOA

Activities:
1. receptor ligand activity, enabled by EFNA5 [direct assay: PMID 11870224]
   input: EPHA3 [PMID 11870224]
   occurs in: plasma membrane [GO_REF:0000024]
   part of: ephrin receptor signaling pathway (part of regulation of cell-cell adhesion) [PMID 11870224]
   directly positively regulates (+) step 2 (EPHA3 ephrin receptor activity) [direct assay: PMID 11870224]

2. ephrin receptor activity, enabled by EPHA3 [direct assay: PMID 11519828]
   occurs in: plasma membrane [PMID 11870224]
   part of: ephrin receptor signaling pathway (part of regulation of cell-cell adhesion) [PMID 11870224]
   directly positively regulates (+) step 3 (CRK signaling adaptor activity) [direct assay: PMID 11519828]

3. signaling adaptor activity, enabled by CRK [mutant phenotype: PMID 11870224]
   occurs in: cytosol [PMID 11870224]
   part of: ephrin receptor signaling pathway [PMID 11870224]
   indirectly positively regulates (+) step 4 (RHOA G protein activity) [mutant phenotype: PMID 11870224]

4. G protein activity, enabled by RHOA [direct assay: PMID 21565175]
   occurs in: cytosol [PMID 1328215]
   part of: Rho protein signal transduction [PMID 21565175]